An enzyme

Reaction
* (2E,6E,10E,14E)-geranylfarnesyl diphosphate = stellata-2,6,19-triene + diphosphate

Reactions in KEGG
* all-trans-Pentaprenyl diphosphate <=> Stellata-2,6,19-triene + Diphosphate (R11843)

Substrates
* (2E,6E,10E,14E)-geranylfarnesyl diphosphate

Products
* stellata-2,6,19-triene; diphosphate

Name of this enzyme: stellata-2,6,19-triene synthase
EC 4.2.3.178
Class: Lyases > Carbon-oxygen lyases > Acting on phosphates
Systematic name: (2E,6E,10E,14E)-geranylfarnesyl-diphosphate diphosphate-lyase (cylizing, stellata-2,6,19-triene-forming)

Comment
* Isolated from the fungus Aspergillus stellatus.

Orthologs
* stellata-2,6,19-triene synthase (SS, K27209)

History
* EC 4.2.3.178 created 2017

References
* Matsuda Y et al. Molecular Basis for Stellatic Acid Biosynthesis: A Genome Mining Approach for Discovery of Sesterterpene Synthases. Org Lett 17:4644-7 (2015) PMID:26351860
